2-Propyn-1-al (cpd03562) in ModelSEED biochemistry

formula C3H2O, charge 0, mass 54.0; SMILES C#CC=O; InChIKey IJNJLGFTSIAHEA-UHFFFAOYSA-N

Synonyms: 2-Propynal; 2-propynal; Formylacetylene; Propargylaldehyde; Propioaldehyde; Propiolaldehyde; prop-2-ynal; propiolaldehyde

KEGG C05985; MetaCyc CPD-15163; ChEBI 27976

Formed in:
- 2 Cytochrome c3+ + NA 1986 <=> 2 Cytochrome c2+ + 2-Propyn-1-al (rxn39479)
Consumed in:
- H2O + NAD + 2-Propyn-1-al => NADH + 2 H+ + Propynoate (rxn02106, EC 1.2.1.3)
- H2O + Pyrroloquinoline-quinone + 2-Propyn-1-al => H+ + Propynoate + PQQH2 (rxn02520, EC 1.2.99.3)
- PQQH2 + 2-Propyn-1-al <=> Pyrroloquinoline-quinone + NA 1986 (rxn03431, EC 1.1.2.8)